SEED subsystem: TCA Cycle

TCA : tricarboxylic acid cycle oxidizes acetyl-CoA to CO2 when functions in its full capasity.It supplies NADH for oxidative phosphorylation in the respiratory chain role and thus has a major role in energy metabolism. It is also a sourse of 3 precursor metabolites. Green bacteria and archaea assimilate CO2 by employing reducing power (in the form of reduced ferredoxin) to reverse the normal direction of flow of carbon through the TCA cycle and to produce 6 metabolites.'reductive carboxylic acid cycle' (sometimes also called the reductive tricarboxylic acid cycle) appeared to be the sole CO2 assimilation pathway in Chlorobium thiosulfatophilum (Evans et al. 1966). See also:Photosynth Res. 1990;24:47-53.
A reverse KREBS cycle in photosynthesis: consensus at last. Buchanan BB, Arnon DI.